A KEGG ortholog group

Functional classification:
* KEGG Orthology (KO) > Brite Hierarchies > Protein families: signaling and cellular processes > Domain-containing proteins not elsewhere classified
* Domain-containing proteins not elsewhere classified > Pleckstrin homology (PH) domain-containing proteins > Other PH domain-containing proteins

The ortholog described above: pleckstrin homology domain-containing family A member 4/5/6/7
KEGG ortholog K23797
Symbol: PLEKHA4_5_6_7

Genes in model organisms:
* Homo sapiens (human): PLEKHA7, PLEKHA6, PLEKHA5, PLEKHA4
* Mus musculus (house mouse): Plekha5, Plekha7, Plekha6, Plekha4
* Rattus norvegicus (rat): Plekha5, Plekha4, Plekha6, Plekha7
* Danio rerio (zebrafish): plekha7b, plekha4, plekha5, plekha6, plekha7a

References:
* Dowler S et al. Identification of pleckstrin-homology-domain-containing proteins with novel phosphoinositide-binding specificities. Biochem J 351:19-31 (2000) doi:10.1042/0264-6021:3510019
* Shah J et al. A Dock-and-Lock Mechanism Clusters ADAM10 at Cell-Cell Junctions to Promote alpha-Toxin Cytotoxicity. Cell Rep 25:2132-2147.e7 (2018) doi:10.1016/j.celrep.2018.10.088
